# Box C/D snoRNA-guided RNP methyltransferase complex
Organism: Saccharomyces cerevisiae S288C
Complex Portal accession: CPX-729
Assembly: Heteroheptamer

Small nucleolar RNA (snoRNA) dependent 2'-O-methyltransferase complex. Upon forming a snoRNP complex with a box C/D snoRNA and other core proteins, FBL transfers a methyl group to the 2'-hydroxyl of the ribose moiety in substrate RNAs. Complex plays a role in pre-rRNA cleavage and in 2'-O-methylation of nucleotides at specific positions in rRNAs, snoRNAs, and other RNAs during maturation. The snoRNA present in the complex guides the site-specific 2'-O-ribose methylation by base pairing with the rRNA for 10 to 21 nucleotides immediately 5' of box D. The residue targeted for methylation in the substrate RNA invariably pairs with the fifth nucleotide upstream of box D in the guide snoRNA. The complex also acts to direct pre-rRNA folding and rRNA processing through base pairing to the rRNA or flanking precursor sequences.

Properties: The 70-120 nucleotides long snoRNAs box C/D core motifs are evolutionarily conserved sequence elements (RUGAUGA/CUGA) brought close together by short stems to form a hairpin shape with a large internal loop. Box C/D snoRNAs form a kink-turn secondary structure motif with a 7-21 nucleotide guide region upstream of the D box that is complementary to target RNAs. Complex formation begins with snoRNA's kink-turn's interaction with SNU13, leading to a structure that helps position the snoRNA in an active conformation and attracts snoRNP proteins, FBL and NOP58, followed by NOP56. NOP56 and NOP58 are paralogous proteins that contain NOP and coiled-coil (CC) domains which bind to 15.5K-box C/D snoRNA complexes via the NOP domain, while their coiled coil domains enable heterodimerization. The NOP56 and NOP58 N-terminal domains each recruit one copy of fibrillarin to the snoRNP complex. The RNA component of the complex functions in substrate binding by base pairing with the target site and also acting as a scaffold to coordinate the organization of the complex.

Gene Ontology: box C/D snoRNP complex (GO:0031428); box C/D snoRNA 3'-end processing (GO:0000494); O-methyltransferase activity (GO:0008171); snoRNA guided rRNA 2'-O-methylation (GO:0000452)

Components:
C/D box small nucleolar RNA (CHEBI:133335), 1 copy
S-adenosyl-L-methioninate (CHEBI:67040)
NOP1 (rRNA 2'-O-methyltransferase fibrillarin, UniProt P15646), 2 copies
SNU13 (13 kDa ribonucleoprotein-associated protein, UniProt P39990), 2 copies
NOP56 (Nucleolar protein 56, UniProt Q12460), 1 copy
NOP58 (Nucleolar protein 58, UniProt Q12499), 1 copy

EC: 2.1.1
PDB structures: 6ZDT
Evidence: physical interaction evidence used in manual assertion (ECO:0000353); intact:EBI-10955136
References: PMID 12007400